Regulon: Zur2 regulon
Species: Chromobacterium violaceum ATCC 12472
Database: RegPrecise 3
Biological process: Zinc homeostasis
Effector: Zinc ion, (Zn2+)
Regulator family: FUR
Regulator locus tag: CV3068
Regulog: Zur2 - Various betaproteobacteria
Regulator type: Transcription factor
Regulation mode: repressor
Size: 5 genes in 1 operons
Method: comparative genomics reconstruction; positions are relative to the first gene's start codon

Regulated operons:
- zur2-yciC-znuC-znuB-znuA. Site: GCGATGTTATACAGTAACATTAT at -137 (score 6.2). Genes: zur2 (CV3068): Zinc uptake regulation protein Zur; yciC (CV3067): Putative zinc chaperone, COG0523 family; znuC (CV3066): Zinc ABC transporter, ATP-binding protein ZnuC; znuB (CV3065): Zinc ABC transporter, inner membrane permease protein ZnuB; znuA (CV3064): Zinc ABC transporter, periplasmic-binding protein ZnuA.
